Organism: Homo sapiens
Source: UniProt tissue, tissue

Members (3):
1. CAMTA2, LCP2, NBAS

Category: Neuroblastoma cell lines